# sdc4
Organism: Xenopus tropicalis

Ligands in cell-cell communication lists:
adam12: listed by ConnectomeDB2025; inferred from the human pair; PMID 12509413
angptl4: listed by ConnectomeDB2025; inferred from the human pair; PMID 29017031
ccl5: listed by ConnectomeDB2025; inferred from the human pair; PMID 14637022
ccn1: listed by ConnectomeDB2025; inferred from the human pair; PMID 16275757
cxcl10: listed by ConnectomeDB2025; inferred from the human pair; PMID 20484822
fgf2: listed by ConnectomeDB2025; inferred from the human pair; PMID 15226297, 8621465
fn1: listed by ConnectomeDB2025; inferred from the human pair; PMID 11731446
lama3: listed by ConnectomeDB2025; inferred from the human pair; PMID 11373281
mdk (Midkine): listed by ConnectomeDB2025; inferred from the human pair; PMID 15226297, 8621465
ptn: listed by ConnectomeDB2025; inferred from the human pair; PMID 15226297
rspo3: listed by ConnectomeDB2025; PMID 21397842
tgm2: listed by ConnectomeDB2025; inferred from the human pair; PMID 19398782
thbs1: listed by ConnectomeDB2025; inferred from the human pair; PMID 17879962
thy1: listed by ConnectomeDB2025; inferred from the human pair; PMID 25216363